Target family: ClC family
Class: ion channel

Members:
- ClC-1: CLCN1 (chloride voltage-gated channel 1)
- ClC-2: CLCN2 (chloride voltage-gated channel 2)
- ClC-Ka: CLCNKA (chloride voltage-gated channel Ka)
- ClC-Kb: CLCNKB (chloride voltage-gated channel Kb)
- ClC-3: CLCN3 (Cl-/H+ antiporter 3)
- ClC-4: CLCN4 (Cl-/H+ antiporter 4)
- ClC-5: CLCN5 (Cl-/H+ antiporter 5)
- ClC-6: CLCN6 (Cl-/H+ antiporter 6)
- ClC-7: CLCN7 (Cl-/H+ antiporter 7)